MNXR156134: Endotoxin Synthesis lauroyl transferase

Reaction: KDO 2 lipid IV A kt with laurate (MNXM1093261) + acyl carrier protein = KDO 2 lipid IV A pseudomonas (MNXM1093262) + Dodecanoyl-[acyl-carrier protein] (MNXM726234)
Not balanced or not checked.
Compounds:
- KDO 2 lipid IV A kt with laurate (MNXM1093261; biggM:kdo2lipid4L_kt)
- acyl carrier protein (named as in the source reaction)
- KDO 2 lipid IV A pseudomonas (MNXM1093262; biggM:kdo2lipid4_kt)
- Dodecanoyl-[acyl-carrier protein] (MNXM726234; keggC:C05223), C12H23OS*, charge 0, SMILES [*]SC(=O)CCCCCCCCCCC

The same reaction in each source database:
- BiGG EDTXS1_kt (Endotoxin Synthesis lauroyl transferase): Acyl carrier protein + KDO 2  lipid IV A  kt with laurate = Dodecanoyl-ACP (n-C12:0ACP) + KDO 2  lipid IV A   pseudomonas
